A compound

Properties:
- Formula: C30H56N10O10S2
- Exact mass: 780.3622
- Mol weight: 780.96

Reactions:
- ATP + Glutathione + Glutathionylspermine <=> ADP + Orthophosphate + this compound (R08353, EC 6.3.1.9)
- this compound + NADP+ <=> Bis(glutathionyl)spermine disulfide + NADPH + H+ (R08356, EC 1.8.1.12)

Pathways:
- Glutathione metabolism (map00480)

The compound described above: Bis(glutathionyl)spermine
KEGG compound C16563
Also called: N1,N12-Bis(glutathionyl)spermine

Cross-references:
- PubChem: 51090892
- ChEBI: 80569
- NIKKAJI: J1.941.269E
